lncRNA: Gomafu (myocardial infarction associated transcript)
Species: Homo sapiens
Database: OmniPath curated lncRNA targets

Targets, direction not stated (2):
- QKI (QKI, KH domain containing RNA binding): lncrnadb; PMID 23628989
- SF1 (splicing factor 1): lncrnadb; PMID 21463453
